Organism: Homo sapiens

Regulation collected from pathway and interaction resources:
- LRP6 (Low-density lipoprotein receptor-related protein 6) acts on [this gene product] [ACSN; PMID 14704854, 14747478, 15265686, 16443747, 16547521, 16965538, 17127310, 17143292, 17430994, 17884187, 19020754, 19029934, 19072724, 19705439, 19718039, 20006983, 20093472, 20940130, 210606194, 21087212, 21602792, 21606194, 21640127, 21796133, 22007144, 22017973, 22433869, 7641885, 8655584]
- ATP6AP2 (Renin receptor) acts on [this gene product] [ACSN; PMID 11226259, 11274345, 12533515, 14704854, 14747478, 15265686, 15618519, 17127310, 17884187, 18000759, 18497258, 18851840, 18953287, 19020754, 19151919, 19565474, 19853559, 20006983, 20093472, 20215527, 21087212, 21380625, 21796133, 22017973, 7641885, 8655584]
- FZD8 (Frizzled-8) acts on [this gene product] [ACSN; PMID 11226259, 11274345, 12533515, 14704854, 14747478, 15265686, 15618519, 17127310, 17884187, 18000759, 18497258, 18851840, 18953287, 19020754, 19151919, 19565474, 19853559, 20006983, 20093472, 20215527, 21087212, 21380625, 21796133, 22017973, 7641885, 8655584]
- WNT3A (Protein Wnt-3a) acts on [this gene product] [ACSN; PMID 11226259, 11274345, 12533515, 14704854, 14747478, 15265686, 15618519, 17127310, 17884187, 18000759, 18497258, 18851840, 18953287, 19020754, 19151919, 19565474, 19853559, 20006983, 20093472, 20215527, 21087212, 21380625, 21796133, 22017973, 7641885, 8655584]

Intercellular roles and location: intracellular, receptor

Target: ATP6V0D2
Identifier: Q8N8Y2
Protein name: V-type proton ATPase subunit d 2